Pentose and glucuronate interconversions
Source: KEGG, through Pathway Commons. Organism: Homo sapiens.
Linked maps: Amino sugar and nucleotide sugar metabolism; Ascorbate and aldarate metabolism; Galactose metabolism; Inositol phosphate metabolism; Starch and sucrose metabolism
Genes (26): AKR1B1, ALDH3A2, DCXR, DHDH, GUSB, UGDH, UGT1A1, UGT1A10, UGT1A3, UGT1A4, UGT1A5, UGT1A6, UGT1A7, UGT1A8, UGT1A9, UGT2A1, UGT2A2, UGT2A3, UGT2B10, UGT2B11, UGT2B15, UGT2B17, UGT2B28, UGT2B4, UGT2B7, XYLB
Small molecules (19): 2,5-dioxopentanoic acid; 2-oxoglutaric acid; ADP; ATP; D-Glucuronic acid; D-Xylose; D-xylono-1,5-lactone; D-xylulose; D-xylulose 5-phosphate; Glucuronide; L-arabinitol; L-xylulose; UDP; UDP-D-glucose; UDP-alpha-D-glucuronic acid; UDPglucose; alcohol; arabinose; xylitol
Pathway Commons derived these pairs by rule from the database's reactions. Any PMIDs belong to those reactions, and may not test the pair.

Relations between its molecules:
- GUSB catalyses a step that precedes the step catalysed by UGT1A1, UGT1A10, UGT1A3, UGT1A4, UGT1A5, UGT1A6, UGT1A7, UGT1A8, UGT1A9, UGT2A1, UGT2A2, UGT2A3, UGT2B10, UGT2B11, UGT2B15, UGT2B17, UGT2B28, UGT2B4, UGT2B7.
- UGDH catalyses a step that precedes the step catalysed by UGT1A10, UGT1A6, UGT1A9, UGT2B15 [PMID 11714888, 15044486, 16696573, 21666065, 23462933]; UGT1A1 [PMID 1339448, 2229315, 2627761, 3090812, 3988241, 7263841 and 18 more]; UGT1A3 [PMID 11950779, 15044486, 18294823, 19794410, 22555810, 23580084 and 3 more]; UGT1A4 [PMID 1898728, 12433823, 14570768]; UGT1A5, UGT1A7, UGT2A1, UGT2A2, UGT2A3, UGT2B10, UGT2B28, UGT2B4; UGT1A8 [PMID 17875670]; UGT2B11 [PMID 1352209, 2249376, 8301571, 12433823, 14570768, 14680362]; UGT2B17, UGT2B7 [PMID 15044486, 25800201, 31701669].
- Each of UGT1A1, UGT1A10, UGT1A3, UGT1A4, UGT1A5, UGT1A6, UGT1A7, UGT1A8, UGT1A9, UGT2A1, UGT2A2, UGT2A3, UGT2B10, UGT2B11, UGT2B15, UGT2B17, UGT2B28, UGT2B4, UGT2B7 catalyses a step that precedes the step catalysed by GUSB.
- Glucuronide is consumed under control of GUSB, UGT1A1, UGT1A10, UGT1A3, UGT1A4, UGT1A5, UGT1A6, UGT1A7, UGT1A8, UGT1A9, UGT2A1, UGT2A2, UGT2A3, UGT2B10, UGT2B11, UGT2B15, UGT2B17, UGT2B28, UGT2B4, UGT2B7.
- D-Xylose is consumed under control of DHDH.
- Each of UDP-D-glucose, UDPglucose is consumed under control of UGDH.
- Each of D-Glucuronic acid, alcohol is consumed under control of GUSB.
- D-xylulose 5-phosphate is consumed under control of XYLB.
- D-xylulose is consumed under control of XYLB [PMID 23179721].
- xylitol is consumed under control of DCXR [PMID 6821187, 11882650].
- Each of UDP-alpha-D-glucuronic acid, UDP is consumed under control of UGT1A1, UGT1A10, UGT1A3, UGT1A4, UGT1A5, UGT1A6, UGT1A7, UGT1A8, UGT1A9, UGT2A1, UGT2A2, UGT2A3, UGT2B10, UGT2B11, UGT2B15, UGT2B17, UGT2B28, UGT2B4, UGT2B7.
- L-xylulose is consumed under control of DCXR [PMID 4392213, 6821187, 8722620, 11882650, 15103634, 22042873].
- 2,5-dioxopentanoic acid is consumed under control of ALDH3A2.
- Each of L-arabinitol, arabinose is consumed under control of AKR1B1.
- Glucuronide is used to produce D-Glucuronic acid, UDP-alpha-D-glucuronic acid, alcohol.
- D-Xylose is used to produce D-xylono-1,5-lactone.
- Each of UDP-D-glucose, UDPglucose, UDP is used to produce UDP-alpha-D-glucuronic acid.
- Each of D-Glucuronic acid, alcohol is used to produce Glucuronide.
- D-xylulose 5-phosphate is used to produce ATP, D-xylulose.
- D-xylulose is used to produce D-xylulose 5-phosphate.
- xylitol is used to produce L-xylulose [PMID 6821187, 11882650, 13373783].
- UDP-alpha-D-glucuronic acid is used to produce Glucuronide, UDP.
- L-xylulose is used to produce xylitol [PMID 4392213, 6821187, 8722620, 11882650, 13373783, 15103634 and 1 more].
- 2,5-dioxopentanoic acid is used to produce 2-oxoglutaric acid.
- L-arabinitol is used to produce arabinose.
- arabinose is used to produce L-arabinitol.
- AKR1B1 controls production of L-arabinitol [PMID 9823300, 12071861, 12359133, 15234337]; arabinose.
- ALDH3A2 controls production of 2-oxoglutaric acid.
- DCXR controls production of xylitol [PMID 4392213, 6821187, 8722620, 11882650, 15103634, 22042873 and 1 more]; L-xylulose [PMID 6821187, 11882650].
- DHDH controls production of D-xylono-1,5-lactone.
- GUSB controls production of D-Glucuronic acid, Glucuronide, alcohol.
- UGDH controls production of UDP-alpha-D-glucuronic acid.
- UGT1A1 controls production of Glucuronide, UDP-alpha-D-glucuronic acid; UDP [PMID 1339448, 3082969, 4639028, 6654901, 6796486, 8027054 and 2 more].
- UGT1A10 controls production of Glucuronide, UDP-alpha-D-glucuronic acid; UDP [PMID 18052085, 19545173, 27556486].
- Each of UGT1A3, UGT1A9 controls production of Glucuronide, UDP-alpha-D-glucuronic acid; UDP [PMID 8687483, 12433823, 14570768, 15135306, 16258079].
- UGT1A4 controls production of Glucuronide, UDP-alpha-D-glucuronic acid; UDP [PMID 1339448, 3082969, 4639028, 6654901, 6796486, 8027054 and 5 more].
- Each of UGT1A5, UGT1A7, UGT1A8, UGT2A1, UGT2A2, UGT2A3, UGT2B10, UGT2B11, UGT2B15, UGT2B17, UGT2B28, UGT2B4, UGT2B7 controls production of Glucuronide, UDP-alpha-D-glucuronic acid; UDP [PMID 8687483, 16258079].
- UGT1A6 controls production of Glucuronide, UDP-alpha-D-glucuronic acid; UDP [PMID 3705620, 8687483, 16258079, 17482904].
- XYLB controls production of D-xylulose, D-xylulose 5-phosphate.
- Glucuronide reacts with UDP.
- D-Glucuronic acid reacts with alcohol.
- D-xylulose 5-phosphate reacts with ADP.